A drug

Properties
  Formula: C21H27N3O5S
  Exact mass: 433.1671
  Mol weight: 433.52

Efficacy
  Antibacterial, Cell wall biosynthesis inhibitor

Targets
  penicillin binding protein

Pathways of the targets
  Peptidoglycan biosynthesis (ko00550)

Interactions
  Drug interaction

Class
  Antibacterial
  DG01710  beta-Lactam antibiotic
  DG01713  Penicillin skeleton group
  DG01480  Penicillin

The drug described above: Sarpicillin (USAN)
KEGG drug D05806

Classification
  Drug groups > Antibacterial > DG01710  beta-Lactam antibiotic > DG01713  Penicillin skeleton group > DG01480  Penicillin
  Antimicrobials > Antibacterials > Cell wall biosynthesis inhibitor, beta-lactam > Other penicillin

Comment
  beta-Lactam, penicillin
  Methoxymethyl ester of Hetacillin

Cross-references
  CAS: 40966-79-8
  PubChem: 47207467
  ChEBI: 229931
  LigandBox: D05806
  NIKKAJI: J19.659B
